Chang2011_MetabolicNetworkReconstruction_ChlamydomonasReinhardtii (BioModels MODEL1106200000): Phenylalanine, tyrosine and tryptophan biosynthesis
Organism: Chlamydomonas reinhardtii
27 reactions and 24 genes.

reaction | equation | compartment | EC | gene rule | PMID
3-deoxy-7-phosphoheptulonate synthase | D-Erythrose 4-phosphate + H2O + Phosphoenolpyruvate -> 2-Dehydro-3-deoxy-D-arabino-heptonate 7-phosphate + Phosphate | chloroplast | 2.5.1.54 | CRv4_Au5.s17.g7580.t1 | -
3-dehydroquinate synthase | 2-Dehydro-3-deoxy-D-arabino-heptonate 7-phosphate -> 3-Dehydroquinate + Phosphate | chloroplast | 4.2.3.4 | CRv4_Au5.s8.g14841.t1 | -
3-deydroquinate dehydratase | 3-Dehydroquinate <-> 3-Dehydroshikimate + H2O | chloroplast | 4.2.1.10 | CRv4_Au5.s8.g15066.t1 | -
Shikimate dehydrogenase | 3-Dehydroshikimate + H+ + NADPH <-> NADP+ + Shikimate | chloroplast | 1.1.1.25, 1.1.1.282 | CRv4_Au5.s8.g15066.t1 | -
Shikimate kinase | ATP + Shikimate -> ADP + H+ + Shikimate 5-phosphate | chloroplast | 2.7.1.71 | CRv4_Au5.s10.g373.t1 or CRv4_Au5.s16.g6257.t1 | -
3-phosphoshikimate 1-carboxyvinyltransferase | Phosphoenolpyruvate + Shikimate 5-phosphate <-> 5-O-(1-Carboxyvinyl)-3-phosphoshikimate + Phosphate | chloroplast | 2.5.1.19 | CRv4_Au5.s3.g10772.t1 | -
Chorismate synthase | 5-O-(1-Carboxyvinyl)-3-phosphoshikimate -> chorismate + Phosphate | chloroplast | 4.2.3.5 | CRv4_Au5.s1.g2164.t1 | -
Anthrnailate synthase | chorismate + L-Glutamine -> Anthranilate + L-Glutamate + H+ + Pyruvate | chloroplast | 4.1.3.27 | CRv4_Au5.s14.g5467.t1 | -
N-(5-Phospho-D-ribosyl)anthranilate:pyrophosphate phosphoribosyl-transferase | Anthranilate + 5-Phospho-alpha-D-ribose 1-diphosphate -> H+ + Diphosphate + N-(5-Phospho-D-ribosyl)anthranilate | chloroplast | 2.4.2.18 | CRv4_Au5.s10.g233.t1 | -
phosphoribosylanthranilate isomerase | N-(5-Phospho-D-ribosyl)anthranilate <-> 1-(2-Carboxyphenylamino)-1-deoxy-D-ribulose 5-phosphate | chloroplast | 5.3.1.24 | CRv4_Au5.s12.g3447.t1 | -
indole-3-glycerol-phosphate synthase | 1-(2-Carboxyphenylamino)-1-deoxy-D-ribulose 5-phosphate + H+ -> C'-(3-Indolyl)-glycerol 3-phosphate + CO2 + H2O | chloroplast | 4.1.1.48 | CRv4_Au5.s13.g5106.t1 | -
D-glyceraldehyde-3-phosphate lyase | C'-(3-Indolyl)-glycerol 3-phosphate -> D-glyceraldehyde 3-phosphate + Indole | chloroplast | 4.1.2.8, 4.2.1.20 | CRv4_Au5.s12.g3638.t1 and CRv4_Au5.s3.g10384.t1 | -
L-serine hydro-lyase (adding indole; L-tryptophan-forming), chloroplast | Indole + L-Serine -> H2O + L-Tryptophan | chloroplast | 4.2.1.122, 4.2.1.20 | CRv4_Au5.s12.g3638.t1 and CRv4_Au5.s3.g10384.t1 | -
L-serine hydrolyase | C'-(3-Indolyl)-glycerol 3-phosphate + L-Serine -> D-glyceraldehyde 3-phosphate + H2O + L-Tryptophan | chloroplast | 4.2.1.20 | CRv4_Au5.s12.g3638.t1 and CRv4_Au5.s3.g10384.t1 | -
L-Phenylalanine:2-oxoglutarate aminotransferase, chloroplast | L-Glutamate + Phenylpyruvate <-> 2-Oxoglutarate + L-Phenylalanine | chloroplast | 2.6.1.1, 2.6.1.5, 2.6.1.57 | CRv4_Au5.s1.g2264.t1 or CRv4_Au5.s2.g8757.t1 or CRv4_Au5.s2.g9246.t1 | -
tyrosine transaminase, chloroplast | 3-(4-Hydroxyphenyl)pyruvate + L-Glutamate <-> 2-Oxoglutarate + L-Tyrosine | chloroplast | 2.6.1.1, 2.6.1.5, 2.6.1.57 | CRv4_Au5.s1.g2264.t1 or CRv4_Au5.s2.g8757.t1 or CRv4_Au5.s2.g9246.t1 | -
Anthranilate synthase, ammonia | chorismate + Ammonium -> Anthranilate + H+ + H2O + Pyruvate | chloroplast | - | CRv4_Au5.s14.g5467.t1 | -
Chorismate mutase | chorismate <-> Prephenate | chloroplast | 5.4.99.5 | CRv4_Au5.s3.g10259.t1 | -
Prephenate:NAD+ oxidoreductase(decarboxylating) | NAD+ + Prephenate -> 3-(4-Hydroxyphenyl)pyruvate + CO2 + NADH | chloroplast | - | - | -
L-Phenylalanine:2-oxoglutarate aminotransferase, mitochondria | L-Glutamate + Phenylpyruvate <-> 2-Oxoglutarate + L-Phenylalanine | mitochondria | - | CRv4_Au5.s1.g2264.t1 or CRv4_Au5.s2.g8757.t1 or CRv4_Au5.s2.g9246.t1 or CRv4_Au5.s6.g12556.t1 | -
tyrosine transaminase, mitochondria | 3-(4-Hydroxyphenyl)pyruvate + L-Glutamate <-> 2-Oxoglutarate + L-Tyrosine | mitochondria | - | CRv4_Au5.s1.g2264.t1 or CRv4_Au5.s2.g8757.t1 or CRv4_Au5.s2.g9246.t1 or CRv4_Au5.s6.g12556.t1 | -
phenylalanine---tRNA ligase | ATP + L-Phenylalanine + tRNA(Phe) -> AMP + L-Phenylalanyl-tRNA(Phe) + Diphosphate | mitochondria | - | CRv4_Au5.s2.g8398.t1 | -
Prephenate dehydratase | H+ + Prephenate -> CO2 + H2O + Phenylpyruvate | cytosol | - | CRv4_Au5.s6.g12632.t1 | -
L-Phenylalanine:2-oxoglutarate aminotransferase | L-Glutamate + Phenylpyruvate <-> 2-Oxoglutarate + L-Phenylalanine | cytosol | - | CRv4_Au5.s1.g2264.t1 or CRv4_Au5.s2.g8757.t1 or CRv4_Au5.s2.g9246.t1 | -
tyrosine transaminase | 3-(4-Hydroxyphenyl)pyruvate + L-Glutamate <-> 2-Oxoglutarate + L-Tyrosine | cytosol | 2.6.1.1, 2.6.1.5, 2.6.1.57 | CRv4_Au5.s1.g2264.t1 or CRv4_Au5.s2.g8757.t1 or CRv4_Au5.s2.g9246.t1 | -
tyrosine---tRNA ligase | ATP + tRNA(Tyr) + L-Tyrosine -> AMP + Diphosphate + L-Tyrosyl-tRNA(Tyr) | cytosol | - | CRv4_Au5.s1.g2163.t1 or CRv4_Au5.s13.g5180.t1 | -
tryptophan---tRNA ligase | ATP + tRNA(Trp) + L-Tryptophan -> AMP + Diphosphate + L-Tryptophanyl-tRNA(Trp) | cytosol | - | CRv4_Au5.s12.g3513.t1 or CRv4_Au5.s56.g12345.t1 | -

Genes: CRv4_Au5.s10.g233.t1, CRv4_Au5.s14.g5467.t1, CRv4_Au5.s3.g10259.t1, CRv4_Au5.s1.g2164.t1, CRv4_Au5.s8.g14841.t1, CRv4_Au5.s17.g7580.t1, CRv4_Au5.s8.g15066.t1, CRv4_Au5.s12.g3638.t1, CRv4_Au5.s3.g10384.t1, CRv4_Au5.s13.g5106.t1, CRv4_Au5.s2.g8398.t1, CRv4_Au5.s1.g2264.t1, CRv4_Au5.s2.g8757.t1, CRv4_Au5.s2.g9246.t1, CRv4_Au5.s6.g12556.t1, CRv4_Au5.s6.g12632.t1, CRv4_Au5.s12.g3447.t1, CRv4_Au5.s3.g10772.t1, CRv4_Au5.s10.g373.t1, CRv4_Au5.s16.g6257.t1, CRv4_Au5.s12.g3513.t1, CRv4_Au5.s56.g12345.t1, CRv4_Au5.s1.g2163.t1, CRv4_Au5.s13.g5180.t1